Type: chemical
Organism: Homo sapiens

Targets:
1. [this chemical] down-regulates AURKA by chemical inhibition. Other
2. [this chemical] down-regulates AURKB by chemical inhibition. Other
3. [this chemical] down-regulates AURKC by chemical inhibition. Other

Regulator: AMG 900
Identifier: CID:24856041